Ocstamp mouse PMID:26042409
GO-CAM causal activity model. Organism: Mus musculus.
Gene products: Ocstamp

Activities:
1. activity of Ocstamp [PMID 26042409]
   is causally upstream of or within osteoclast differentiation [PMID 26042409]

2. activity of Ocstamp [PMID 26042409]
   is causally upstream of or within osteoclast fusion [PMID 26042409]